Efhd2: innate immunity interactions
Curated in InnateDB. Organism: Mus musculus.

- Cd40 physically associates with Efhd2 (physical association). anti bait coimmunoprecipitation, T cell, spleen, PMID 22685601